MNXR149871: alcohol:NAD+ oxidoreductase

Reaction: NADH + an aldehyde = Alcohol + NAD(+)
Not balanced or not checked.
EC numbers: 1.1.1.1 (alcohol dehydrogenase); 1.1.1.71 (alcohol dehydrogenase [NAD(P)(+)])

The same reaction in each source database:
- ModelSEED rxn07236 (alcohol:NAD+ oxidoreductase; R07326): NAD + Alcohol = NADH + H+ + RCHO
